EC 2.4.1.214: glycoprotein 3-alpha-L-fucosyltransferase

Reaction catalysed:
- N(4)-{beta-D-GlcNAc-(1->2)-alpha-D-Man-(1->3)-[beta-D-GlcNAc-(1->2)-alpha-D-Man-(1->6)]-beta-D-Man-(1->4)-beta-D-GlcNAc-(1->4)-beta-D-GlcNAc}-L-asparaginyl-[protein] + GDP-beta-L-fucose = N(4)-{beta-D-GlcNAc-(1->2)-alpha-D-Man-(1->3)-[beta-D-GlcNAc-(1->2)-alpha-D-Man-(1->6)]-beta-D-Man-(1->4)-beta-D-GlcNAc-(1->4)-[alpha-L-Fuc(1->3)]-beta-D-GlcNAc}-L-asparaginyl-[protein] + GDP + H(+)
Other names: GDP-fucose:beta-N-acetylglucosamine (Fuc to (Fuc-alpha1->6-GlcNAc)-Asn-peptide) alpha1->3-fucosyltransferase; GDP-L-Fuc:Asn-linked GlcNAc alpha1,3-fucosyltransferase; GDP-L-Fuc:N-acetyl-beta-D-glucosaminide alpha1,3-fucosyltransferase
Comments:
- The enzyme transfers to N-linked oligosaccharide structures (N-glycans), generally with a specificity for N-glycans with one unsubstituted non-reducing terminal GlcNAc residue.
- This enzyme catalyzes a reaction similar to that of EC 2.4.1.68, but transferring the L-fucosyl group from GDP-beta-L-fucose to form an alpha1,3-linkage rather than an alpha1,6-linkage.
- The N-glycan products of this enzyme are present in plants, insects and some other invertebrates (e.g., Schistosoma, Haemonchus, Lymnaea).
Class: Transferases (EC 2.-.-.-) > Glycosyltransferases (EC 2.4.-.-) > Hexosyltransferases (EC 2.4.1.-)
Rhea reactions: N(4)-{beta-D-GlcNAc-(1->2)-alpha-D-Man-(1->3)-[beta-D-GlcNAc-(1->2)-alpha-D-Man-(1->6)]-beta-D-Man-(1->4)-beta-D-GlcNAc-(1->4)-beta-D-GlcNAc}-L-asparaginyl-[protein] + GDP-beta-L-fucose = N(4)-{beta-D-GlcNAc-(1->2)-alpha-D-Man-(1->3)-[beta-D-GlcNAc-(1->2)-alpha-D-Man-(1->6)]-beta-D-Man-(1->4)-beta-D-GlcNAc-(1->4)-[alpha-L-Fuc(1->3)]-beta-D-GlcNAc}-L-asparaginyl-[protein] + GDP + H(+) (RHEA:24444)
Cofactors recorded on its proteins: Mg(2+) (5), Mn(2+) (2), Ca(2+) (2)
Pathways recorded on its proteins:
- Protein modification; protein glycosylation (5)

Swiss-Prot proteins (5 in 5 organisms):
- Anopheles gambiae (African malaria mosquito): FucTA (A0A1S4GHV7)
- Apis mellifera (Honeybee): FucTA (A0A7M7GAR4)
- Arabidopsis thaliana (Mouse-ear cress): FUT11 (Q9LJK1)
- Caenorhabditis elegans: fut-1 (G5EDR5)
- Drosophila melanogaster (Fruit fly): FucTA (Q9VUL9)
